MNXR137754: Glutarate reversible transport via symport periplasm

Reaction: PMF (MNXM01) [side 1] + glutarate (MNXM1021) [side 1] = PMF (MNXM01) [side 2] + glutarate (MNXM1021) [side 2]
Mass and charge balanced. Transport between compartments.
Compounds:
- PMF (MNXM01; mnx:PMF), H, charge 1, SMILES [H+]
- glutarate (MNXM1021; chebi:30921), C5H6O4, charge -2, SMILES O=C([O-])CCCC(=O)[O-]

The same reaction in each source database:
- BiGG GLUTARt2rpp (Glutarate reversible transport via symport periplasm): H+ [cytosol] + Glutarate [cytosol] = H+ [periplasm] + Glutarate [periplasm]
- ModelSEED rxn13837 (glutarate transport via h+ symport; GLUTARt): H+ [outside] + Glutarate [outside] = H+ [inside] + Glutarate [inside]
- VMH GLUTARt2r: h [extracellular] + Glutarate [extracellular] => h [cytosol] + Glutarate [cytosol]
- VMH GLUTARt2rpp: h [periplasm] + Glutarate [periplasm] => h [cytosol] + Glutarate [cytosol]
